SLC27A3: innate immunity interactions
Curated in InnateDB. Organism: Homo sapiens.

RNF2 interacts with SLC27A3 (physical association). coimmunoprecipitation, epithelial cell, prostate gland, PMID 24457600; affinity chromatography technology, PMID 24457600